Octopamine
Macaca mulatta, Comparative Toxicogenomics Database, MeSH D009655

Octopamine results in increased activity of protein:
- TAAR1 (PMID 17234900)
